A glycan

Properties:
- Mass: 1391.2 (Ser)
- Composition: (Gal)2 (GlcA)3 (GlcNAc)2 (Xyl)1 (Ser)1

Reactions:
- G00164 + UDP-D-glucuronate <=> G00165 + UDP (R10138, EC 2.4.1.225)
- G00165 + UDP-N-acetyl-D-glucosamine <=> G13062 + UDP (R10139, EC 2.4.1.224)

Name of this glycan: (Gal)2 (GlcA)3 (GlcNAc)2 (Xyl)1 (Ser)1
KEGG glycan G00165

Cross-references:
- GlyTouCan: G70244WB
- JCGGDB: JCGG-STR007933
